EC 2.4.1.353: sordaricin 6-deoxyaltrosyltransferase (BRENDA)
Synonyms: GDP-6-deoxyaltrose transferase, SdnJ